Reaction: 3,4-dihydroxyphenylacetate (MNXM645) + H2O (WATER) = 4-acetoxyphenol (MNXM735207) + O2 (MNXM735438)
Not balanced or not checked.
Compounds:
- 3,4-dihydroxyphenylacetate (MNXM645; chebi:17612), C8H7O4, charge -1, SMILES O=C([O-])CC1=CC=C(O)C(O)=C1
- H2O (WATER; mnx:WATER), H2O, charge 0, SMILES [H]O[H]
- 4-acetoxyphenol (MNXM735207; chebi:31128), C8H8O3, charge 0, SMILES CC(=O)OC1=CC=C(O)C=C1
- O2 (MNXM735438; chebi:15379), O2, charge 0, SMILES O=O

The same reaction in each source database:
- SABIO-RK: O2 + 4-Hydroxyphenylacetate = H2O + 3,4-Dihydroxyphenylacetate

Names: tyrosinase
EC numbers: 1.14.18.1 (tyrosinase)
Source identifiers: SABIO-RK 11663
MetaNetX MNXR130691
